One subsystem of papla-GEM, a genome-scale metabolic model of Papiliotrema laurentii: 35 reactions and 13 genes.

reaction | equation | compartment | EC | gene rule | PMID
acetyl-CoA C-acetyltransferase | 2 acetyl-CoA → acetoacetyl-CoA + CoA | cytoplasm | 2.3.1.9 | PAPLA_00899 or PAPLA_01492 or PAPLA_01644 | -
hydroxymethylglutaryl CoA synthase | acetoacetyl-CoA + acetyl-CoA + H2O → 3-hydroxy-3-methylglutaryl-CoA + CoA + H+ | cytoplasm | 2.3.3.10 | PAPLA_04117 | -
hydroxymethylglutaryl CoA reductase | 3-hydroxy-3-methylglutaryl-CoA + 2 H+ + 2 NADPH → (R)-mevalonate + CoA + 2 NADP(+) | cytoplasm | 1.1.1.34 | PAPLA_02600 | -
mevalonate kinase (atp) | (R)-mevalonate + ATP → (R)-5-phosphomevalonic acid + ADP + H+ | cytoplasm | 2.7.1.36 | PAPLA_02274 | -
phosphomevalonate kinase | (R)-5-phosphomevalonic acid + ATP → (R)-5-diphosphomevalonic acid + ADP | cytoplasm | 2.7.4.2 | PAPLA_05617 | -
mevalonate pyrophoshate decarboxylase | (R)-5-diphosphomevalonic acid + ATP → ADP + CO2 + isopentenyl diphosphate + phosphate | cytoplasm | 4.1.1.33 | PAPLA_02939 | -
dimethylallyltranstransferase | isopentenyl diphosphate + prenyl diphosphate(3-) → diphosphate + geranyl diphosphate | cytoplasm | 2.5.1.1, 2.5.1.10 | PAPLA_00114 | -
geranyltranstransferase | geranyl diphosphate + isopentenyl diphosphate → farnesyl diphosphate + diphosphate | cytoplasm | 2.5.1.1, 2.5.1.10 | PAPLA_00114 | -
farnesyltranstransferase | farnesyl diphosphate + isopentenyl diphosphate → geranylgeranyl diphosphate + diphosphate | cytoplasm | 2.5.1.-, 2.5.1.1, 2.5.1.10, 2.5.1.29 | PAPLA_03565 | -
isopentenyl-diphosphate D-isomerase | isopentenyl diphosphate ⇌ prenyl diphosphate(3-) | cytoplasm | 5.3.3.2 | PAPLA_04351 | -
mevalonate kinase (ctp) | (R)-mevalonate + CTP → (R)-5-phosphomevalonic acid + CDP + H+ | cytoplasm | 2.7.1.36 | PAPLA_02274 | -
mevalonate kinase (gtp) | (R)-mevalonate + GTP → (R)-5-phosphomevalonic acid + GDP + H+ | cytoplasm | 2.7.1.36 | PAPLA_02274 | -
mevalonate kinase (UTP) | (R)-mevalonate + UTP → (R)-5-phosphomevalonic acid + H+ + UDP | cytoplasm | 2.7.1.36 | PAPLA_02274 | -
acetyl-CoA C-acetyltransferase | 2 acetyl-CoA → acetoacetyl-CoA + CoA | mitochondrion | 2.3.1.9 | PAPLA_00899 or PAPLA_01492 or PAPLA_01644 | -
hydroxymethylglutaryl CoA synthase | acetoacetyl-CoA + acetyl-CoA + H2O → 3-hydroxy-3-methylglutaryl-CoA + CoA + H+ | mitochondrion | 2.3.3.10 | PAPLA_04117 | -
cis-prenyltransferase step 01 | farnesyl diphosphate + isopentenyl diphosphate → diphosphate + geranylgeranyl diphosphate | lipid particle | 2.5.1.87 | PAPLA_03087 | -
cis-prenyltransferase step 02 | geranylgeranyl diphosphate + isopentenyl diphosphate → diphosphate + pentaprenyl diphosphate | lipid particle | 2.5.1.87 | PAPLA_03087 | -
cis-prenyltransferase step 03 | isopentenyl diphosphate + pentaprenyl diphosphate → diphosphate + hexaprenyl diphosphate | lipid particle | 2.5.1.87 | PAPLA_03087 | -
cis-prenyltransferase step 04 | hexaprenyl diphosphate + isopentenyl diphosphate → diphosphate + heptaprenyl diphosphate | lipid particle | 2.5.1.87 | PAPLA_03087 | -
cis-prenyltransferase step 05 | heptaprenyl diphosphate + isopentenyl diphosphate → diphosphate + octaprenyl diphosphate | lipid particle | 2.5.1.87 | PAPLA_03087 | -
cis-prenyltransferase step 06 | isopentenyl diphosphate + octaprenyl diphosphate → diphosphate + nonaprenyl diphosphate | lipid particle | 2.5.1.87 | PAPLA_03087 | -
cis-prenyltransferase step 07 | isopentenyl diphosphate + nonaprenyl diphosphate → decaprenyl diphosphate + diphosphate | lipid particle | 2.5.1.87 | PAPLA_03087 | -
cis-prenyltransferase step 08 | decaprenyl diphosphate + isopentenyl diphosphate → diphosphate + undecaprenyl diphosphate | lipid particle | 2.5.1.87 | PAPLA_03087 | -
cis-prenyltransferase step 09 | isopentenyl diphosphate + undecaprenyl diphosphate → diphosphate + dodecaprenyl diphosphate | lipid particle | 2.5.1.87 | PAPLA_03087 | -
cis-prenyltransferase step 10 | dodecaprenyl diphosphate + isopentenyl diphosphate → diphosphate + tridecaprenyl diphosphate | lipid particle | 2.5.1.87 | PAPLA_03087 | -
cis-prenyltransferase step 11 | isopentenyl diphosphate + tridecaprenyl diphosphate → diphosphate + tetradecaprenyl diphosphate | lipid particle | 2.5.1.87 | PAPLA_03087 | -
cis-prenyltransferase step 12 | isopentenyl diphosphate + tetradecaprenyl diphosphate → diphosphate + pentadecaprenyl diphosphate | lipid particle | 2.5.1.87 | PAPLA_03087 | -
cis-prenyltransferase step 13 | isopentenyl diphosphate + pentadecaprenyl diphosphate → diphosphate + hexadecaprenyl diphosphate | lipid particle | 2.5.1.87 | PAPLA_03087 | -
cis-prenyltransferase step 14 | hexadecaprenyl diphosphate + isopentenyl diphosphate ⇌ diphosphate + heptadecaprenyl diphosphate | lipid particle | 2.5.1.87 | PAPLA_03087 | -
cis-prenyltransferase step 15 | heptadecaprenyl diphosphate + isopentenyl diphosphate ⇌ diphosphate + octadecaprenyl diphosphate | lipid particle | 2.5.1.87 | PAPLA_03087 | -
cis-prenyltransferase step 16 | isopentenyl diphosphate + octadecaprenyl diphosphate → diphosphate + nonadecaprenyl diphosphate | lipid particle | 2.5.1.87 | PAPLA_03087 | -
cis-prenyltransferase step 17 | isopentenyl diphosphate + nonadecaprenyl diphosphate → diphosphate + icosaprenyl diphosphate | lipid particle | 2.5.1.87 | PAPLA_03087 | -
cis-prenyltransferase step 18 | icosaprenyl diphosphate + isopentenyl diphosphate → diphosphate + henicosaprenyl diphosphate | lipid particle | 2.5.1.87 | PAPLA_03087 | -
cis-prenyltransferase step 19 | henicosaprenyl diphosphate + isopentenyl diphosphate → diphosphate + docosaprenyl diphosphate | lipid particle | 2.5.1.87 | PAPLA_03087 | -
trans-pentaprenyltranstransferase | isopentenyl diphosphate + pentaprenyl diphosphate → diphosphate + hexaprenyl diphosphate | mitochondrion | 2.5.1.- | PAPLA_04850 | -

Genes: PAPLA_00899, PAPLA_01492, PAPLA_01644, PAPLA_03087, PAPLA_00114, PAPLA_03565, PAPLA_02600, PAPLA_04117, PAPLA_04351, PAPLA_02274, PAPLA_02939, PAPLA_05617, PAPLA_04850

Subsystem: Terpenoid backbone biosynthesis